Therapeutic Effect of All-Trans Retinoic Acid on Atherosclerosis
Potential Therapeutic Effect of All-Trans Retinoic Acid on Atherosclerosis. Qile Deng, et al. Biomolecules. 2022 Jul;12(7):869. PMC9312697, F2

The genomic molecular pathway by ATRA. In the absence of ligands, retinoic acid X receptors and RXR/RAR heterodimers bind to RAREs in the regulatory regions of target genes and inhibit transcription by recruiting HDAC or silencing mediators (SMRT and NCoR). After binding to ATRA, the corepressor complex is dissociated, and the coactivator binds to histone acetyltransferase (HAT) activity, resulting in transcriptional activation of target genes.

Text mining of the figure suggests these Homo sapiens genes: NCOR1, NCOR2, RXRA, HDAC9, HDAC1, HDAC2, HDAC3, HDAC8, HDAC4, HDAC5, HDAC7, HDAC6, HDAC10, SIRT1, SIRT2, SIRT3, SIRT4, SIRT5, SIRT6, SIRT7, HDAC11, NCOA3, SRC, NCOA1, TMPRSS11D, FGR, NCOA2
